One subsystem of Scott2024 - Genome-scale metabolic model of Clostridium luticellarii (BioModels MODEL2411260001), a genome-scale metabolic model of Clostridium luticellarii: 4 reactions and 1 gene.
The model assigns no subsystems; reactions are grouped by the KEGG pathway of their KEGG reaction, so a group may be only a fragment of its pathway.

1. Acetyl-CoA C-acetyltransferase, EC 2.3.1.9
   2 Acetyl-CoA <-> Acetoacetyl-CoA + Coenzyme A  (cytosol)

2. 3-hydroxyacyl-CoA dehydrogenase (acetoacetyl-CoA), EC 1.1.1.35
   Acetoacetyl-CoA + H+ + Nicotinamide adenine dinucleotide - reduced <-> (S)-3-Hydroxybutanoyl-CoA + Nicotinamide adenine dinucleotide  (cytosol)

3. 3-hydroxyacyl-CoA dehydratase (3-hydroxybutanoyl-CoA), EC 4.2.1.150, 4.2.1.17, 4.2.1.55
   (S)-3-Hydroxybutanoyl-CoA <-> Crotonoyl-CoA + H2O  (cytosol)

4. Lysine decarboxylase, EC 4.1.1.18
   H+ + L-Lysine -> 1,5-Diaminopentane + CO2  (cytosol)
   Genes: CLJU_RS16870 [PRR86275.1]

Subsystem: Lysine degradation